Pentose and glucuronate interconversion in Bacillus licheniformis (strain ATCC 14580 / DSM 13 / JCM 2505 / CCUG 7422 / NBRC 12200 / NCIMB 9375 / NCTC 10341 / NRRL NRS-1264 / Gibson 46)

Class: Carbohydrate metabolism

Member: Uronate isomerase, gene uxaC (BLi03516), UniProt Q65F21, EC 5.3.1.12
  D-glucuronate = D-fructuronate [RHEA:13049]
  aldehydo-D-galacturonate = keto-D-tagaturonate [RHEA:27702]
  Evidence for the pathway: by sequence model
Member: Mannonate dehydratase 1, gene uxuA1 (BLi01356), UniProt Q65L04, EC 4.2.1.8
  D-mannonate = 2-dehydro-3-deoxy-D-gluconate + H2O [RHEA:20097]
  Cofactors: Fe(2+), Mn(2+)
  Evidence for the pathway: by sequence model
Member: Mannonate dehydratase 2, gene uxuA2 (BLi02116), UniProt Q65IW0, EC 4.2.1.8
  D-mannonate = 2-dehydro-3-deoxy-D-gluconate + H2O [RHEA:20097]
  Cofactors: Fe(2+), Mn(2+)
  Function: Catalyzes the dehydration of D-mannonate.
  Evidence for the pathway: by sequence model
